PRKCA
Organism: Homo sapiens
Identifier: P17252
Protein name: Protein kinase C alpha type

Regulation collected from pathway and interaction resources:
- PRKCA (Protein kinase C alpha type) activates PRKCA [HINT, HPRD, InnateDB, NetPath, PhosphoSite, SIGNOR, dbPTM, iPTMnet, phosphoELM; PMID 10398585, 10849009, 11078718, 11238007, 19827831, 19920073, 8375396, 10339425, 12162751, 8856079, 12958364, 15277524, 17192257]
- MARCKS (Myristoylated alanine-rich C-kinase substrate) activates or inhibits PRKCA [Adhesome, HINT, HPRD, SIGNOR; PMID 15239673, 15316066, 1560845, 6957862, 11930178, 2473066, 8034575, 8557118, 16116087, 8422248]
- INSR (Insulin receptor) activates PRKCA [Adhesome, HPRD, SIGNOR; PMID 2110001, 7926007, 8454604, 8463287, 92065884]
- PICK1 (PRKCA-binding protein) activates PRKCA [CA1, Cui2007, HPRD, SIGNOR, Wang; PMID 10340301, 11007882, 7844141, 9405395, 16554470]
- PLD1 (Phospholipase D1) activates PRKCA [Adhesome, HPRD, NetPath, Wang; PMID 10441128, 11042115, 12839565, 1559964, 11459228]
- PRKCZ (Protein kinase C zeta type) acts on PRKCA [HPRD, HPRD-phos, PhosphoPoint, PhosphoSite, Reactome, iPTMnet, phosphoELM; PMID 10339425, 12162751, 18691976, 20068231, 8856079]
- SDC4 (Syndecan-4) activates or inhibits PRKCA [ACSN, Adhesome, HPRD, KEGG, Wang; PMID 18851840, 11916978, 12571249, 14670076, 9556568]
- SYK (Tyrosine-protein kinase SYK) activates PRKCA [Adhesome, HPRD, HPRD-phos, PhosphoPoint, PhosphoSite, SIGNOR, Sparser, Wang, iPTMnet, phosphoELM; PMID 12881490, 15583006, 9531509, 20068231, 17192257]
- ITGB1 (Integrin beta-1) activates PRKCA [Adhesome, BioGRID, HPRD, KEGG, Wang; PMID 10592173, 11700305, 12138200, 12435334]
- PDPK1 (3-phosphoinositide-dependent protein kinase 1) activates PRKCA [Adhesome, CA1, Cui2007, KEGG, Reactome, SIGNOR, SPIKE, Wang; PMID 11078882, 9889098, 15209375, 10698939]
- PLCG1 (1-phosphatidylinositol 4,5-bisphosphate phosphodiesterase gamma-1) activates PRKCA [Adhesome, KEGG, SIGNOR, Wang; PMID 10592173, 1370476, 2820980, 12645577]
- PRKCB (Protein kinase C beta type) acts on PRKCA [HINT, NetworKIN, Reactome, phosphoELM; PMID 32707033, 33961781, 15364915, 17570479]
- CBL (E3 ubiquitin-protein ligase CBL) activates PRKCA [Adhesome, HINT, HPRD, Lit-BM-17; PMID 10358153, 11024037, 25814554]
- EZR (Ezrin) activates PRKCA [Adhesome, BioGRID, HINT, HPRD; PMID 10970850, 11387207, 9516463]
- IRS1 (Insulin receptor substrate 1) activates or inhibits PRKCA [Adhesome, Wang; PMID 15069075, 15364919, 16574739]
- PPP1CC (Serine/threonine-protein phosphatase PP1-gamma catalytic subunit) acts on PRKCA [DEPOD; PMID 1575696, 8805373, 9675027]
- PTPN12 (Tyrosine-protein phosphatase non-receptor type 12) activates PRKCA [Adhesome, HPRD; PMID 7520867, 7909431, 94349924]
- TIAM1 (Rho guanine nucleotide exchange factor TIAM1) activates PRKCA [Adhesome, CA1, Cui2007, HPRD; PMID 10212259, 10734127, 9407095]
- ACTB (Actin, cytoplasmic 1) activates PRKCA [Adhesome; PMID 10592173, 15590896]
- AKAP12 (A-kinase anchor protein 12) activates PRKCA [HPRD, SIGNOR; PMID 11316952, 14657015]
- CAPN1 (Calpain-1 catalytic subunit) activates or inhibits PRKCA [Adhesome, Wang; PMID 11950589, 8070569]
- LYN (Tyrosine-protein kinase Lyn) activates PRKCA [Adhesome, KEGG, Wang; PMID 10592173, 16713446]
- PPP1CA (Serine/threonine-protein phosphatase PP1-alpha catalytic subunit) acts on PRKCA [DEPOD; PMID 1575696, 9675027]
- PPP1CB (Serine/threonine-protein phosphatase PP1-beta catalytic subunit) acts on PRKCA [DEPOD; PMID 1575696, 9675027]
- PPP2CA (Serine/threonine-protein phosphatase 2A catalytic subunit alpha isoform) inhibits PRKCA [Adhesome, DEPOD, KEGG, Wang; PMID 10592173, 9675027]
- PTPN11 (Tyrosine-protein phosphatase non-receptor type 11) activates PRKCA [Adhesome, HPRD, SIGNOR; PMID 11781100, 16055440]
- PTPN6 (Tyrosine-protein phosphatase non-receptor type 6) activates PRKCA [Adhesome, HPRD; PMID 11781100, 15269224]
- PTPRA (Receptor-type tyrosine-protein phosphatase alpha) activates PRKCA [Adhesome; PMID 12826681, 7537734]
- RAC1 (Ras-related C3 botulinum toxin substrate 1) activates PRKCA [Adhesome, HPRD, SPIKE, Wang; PMID 11284700, 16628218]
- RHOA (Transforming protein RhoA) activates PRKCA [Adhesome, HPRD, Wang; PMID 10592173, 11284700]
- RICTOR (Rapamycin-insensitive companion of mTOR) activates PRKCA [REACH, Wang; PMID 15268862, 21190521]
- SRC (Proto-oncogene tyrosine-protein kinase Src) activates PRKCA [Adhesome, HPRD, SIGNOR, Wang; PMID 10527887, 2996780]
- ABL1 (Tyrosine-protein kinase ABL1) activates PRKCA [Adhesome; PMID 10713049]
- CREB1 (Cyclic AMP-responsive element-binding protein 1) activates PRKCA [SPIKE; PMID 20864035]
- DAG1 (Dystroglycan 1) activates PRKCA [Adhesome, Cui2007, Wang; PMID 10579907]
- DVL1P1 (Putative segment polarity protein dishevelled homolog DVL1P1) activates PRKCA [SIGNOR; PMID 23151663]
- FLNA (Filamin-A) activates PRKCA [Adhesome, HPRD; PMID 12704190]
- FYN (Tyrosine-protein kinase Fyn) activates PRKCA [Adhesome, Wang; PMID 12721299]
- GRK2 (G protein-coupled receptor kinase 2) acts on PRKCA [HPRD, PhosphoPoint; PMID 11042191]
- IGF1R (Insulin-like growth factor 1 receptor) activates PRKCA [Cui2007, NetworKIN, Wang; PMID 17570479]
- MST1 (Hepatocyte growth factor-like protein) activates PRKCA [SIGNOR, Sparser; PMID 26414765]
- PARD6A (Partitioning defective 6 homolog alpha) activates PRKCA [SIGNOR; PMID 22544755]
- PDK1 ([Pyruvate dehydrogenase (acetyl-transferring)] kinase isozyme 1, mitochondrial) activates PRKCA [KEGG, Kinexus; PMID 18691976]
- PHLPP1 (PH domain leucine-rich repeat-containing protein phosphatase 1) inhibits PRKCA [DEPOD, SIGNOR; PMID 18162466]
- PHLPP2 (PH domain leucine-rich repeat-containing protein phosphatase 2) inhibits PRKCA [DEPOD, SIGNOR; PMID 18162466]
- PPP2CB (Serine/threonine-protein phosphatase 2A catalytic subunit beta isoform) acts on PRKCA [DEPOD; PMID 9675027]
- PRKG1 (cGMP-dependent protein kinase 1) acts on PRKCA [HPRD, PhosphoPoint; PMID 12609995]
- PTK2 (Focal adhesion kinase 1) activates PRKCA [Adhesome; PMID 10592173]
- RBCK1+RNF31 complex inhibits PRKCA [SIGNOR; PMID 17069764]
- STAT3 (Signal transducer and activator of transcription 3) activates PRKCA [Adhesome; PMID 10446219]
- STK3 (Serine/threonine-protein kinase 3) activates PRKCA [PhosphoSite, REACH, SIGNOR, Sparser, iPTMnet; PMID 26414765]
- TLN1 (Talin-1) activates PRKCA [Adhesome; PMID 3080999]
- VASP (Vasodilator-stimulated phosphoprotein) activates PRKCA [Adhesome; PMID 14706852]
- VCL (Vinculin) activates PRKCA [Adhesome, HPRD, SIGNOR; PMID 11741957]
- VIM (Vimentin) activates PRKCA [Adhesome; PMID 2500966]
- Signalling regulators without a cited paper, each inhibits PRKCA: CAPN2, SNCA [Wang]
- Signalling regulators without a cited paper, each activates PRKCA: EPHB2, PDPK2P, SMO [KEGG]; ERBB4, FLT4, IL1B, MAPKAP1, MLST8, PDK2, PLCG2, PRR5, RAPGEF5, SUCLA2, VEGFC, VEGFD [Wang]; MAPK1 [KEGG, iPTMnet]; MTOR [KEGG, Wang]
- ELK1 (ETS domain-containing protein Elk-1) induces transcription of PRKCA [DoRothEA-A, DoRothEA-reviews, ExTRI, NTNU.Curated, SIGNOR, DoRothEA confidence A; PMID 16297876, 26010542, 19687146]
- MZF1 (Myeloid zinc finger 1) induces transcription of PRKCA [ExTRI, GEREDB, NTNU.Curated, SIGNOR; PMID 16297876, 17593797, 26010542]
- FOXP3 (Forkhead box protein P3) regulates transcription of PRKCA [HTRIdb; PMID 20554955]
- RARA (Retinoic acid receptor alpha) induces transcription of PRKCA [RegNetwork, TRED, TRRUST, DoRothEA confidence A; PMID 11525643]
- TFAP2A (Transcription factor AP-2-alpha) induces transcription of PRKCA [RegNetwork, TRED, TRRUST, DoRothEA confidence A; PMID 12269829]
- hsa-miR-23a-3p targets the mRNA of PRKCA [miRTarBase; PMID 33738140]
- hsa-miR-330-5p targets the mRNA of PRKCA [miRTarBase; PMID 33061606]
- Small molecules without a cited paper, each acts on PRKCA: 9829523 [CancerDrugsDB]
- Phosphorylation at Ser226 by MST1 [SIGNOR, Sparser; PMID 26414765]; STK3 [PhosphoSite, REACH, SIGNOR, Sparser; PMID 26414765]
- Phosphorylation at Thr228 by MST1 [SIGNOR, Sparser; PMID 26414765]; STK3 [PhosphoSite, REACH, SIGNOR, Sparser; PMID 26414765]
- Phosphorylation at Thr497 by PRKCB [KEA; PMID 15364915]; PDK1 [KEA; PMID 18691976]
- Phosphorylation at Thr638 by PRKCA [Reactome, SIGNOR; PMID 15277524]
- Dephosphorylation at Ser657 by PHLPP2 [DEPOD, SIGNOR; PMID 18162466]; PHLPP1 [DEPOD, SIGNOR; PMID 18162466]
- Phosphorylation at Ser657 by PRKCZ [HPRD, KEA, PhosphoSite, Reactome, phosphoELM; PMID 10339425, 12162751, 18691976, 20068231, 8856079]; PRKCA [HPRD, KEA, PhosphoSite, Reactome, SIGNOR, phosphoELM; PMID 10339425, 12162751, 8856079, 15277524]; PHLPP2 [SIGNOR; PMID 18162466]; PHLPP1 [SIGNOR; PMID 18162466]
- Phosphorylation at Tyr658 by SYK [HPRD, KEA, PhosphoSite, SIGNOR, Sparser, phosphoELM; PMID 12881490, 20068231, 17192257]
- Binding partners, no direction known: ARHGAP1 [CA1, Cui2007, Wang; PMID 11284700]; EIF2S1 [HINT, SPIKE; PMID 17290288, 21368187]; LIPT1 [HINT, IntAct; PMID 33961781, 32814053]; PLCD3 [KEGG, Wang]; PLCE1 [KEGG, Wang]; PLCZ1 [KEGG, Wang]; TSPAN1 [Adhesome, Wang; PMID 11325968]

Intercellular roles and location: intracellular, plasma membrane, receptor
SIGNOR pathways: Axon guidance; B-cell activation; GPCR_CRC; GPCR_HCC; Mitochondrial dynamics in T cell exhaustion; T cell activation; Thyroid Hormone Metabolism
NetPath pathways: Advanced glycation end-products (AGE/RAGE); Alpha6 Beta4 Integrin; Corticotropin-releasing hormone (CRH); Epidermal growth factor receptor (EGFR); Follicle-stimulating hormone (FSH); Gastrin; Ghrelin; Inhibitor of differentiation (ID); Interleukin-11 (IL-11); Interleukin-3 (IL-3); Kit Receptor; Oncostatin-M (OSM); Prolactin; Thymic stromal lymphopoietin (TSLP); Thyroid-stimulating hormone (TSH); Tumor necrosis factor (TNF) alpha; Wnt
SignaLink pathways: Receptor tyrosine kinase